IMP biosynthesis via de novo pathway in Escherichia coli (strain SMS-3-5 / SECEC)

Class: Purine metabolism

Sub-pathway: 5-amino-1-(5-phospho-D-ribosyl)imidazole from N(2)-formyl-N(1)-(5-phospho-D-ribosyl)glycinamide
Step 2 of 2: Phosphoribosylformylglycinamidine cyclo-ligase, gene purM (EcSMS35_2647), UniProt B1LNF0, EC 6.3.3.1
  2-formamido-N(1)-(5-O-phospho-beta-D-ribosyl)acetamidine + ATP = 5-amino-1-(5-phospho-beta-D-ribosyl)imidazole + ADP + phosphate + H(+) [RHEA:23032]
  Location: Cytoplasm
  Evidence for the pathway: by sequence model

Sub-pathway: 5-amino-1-(5-phospho-D-ribosyl)imidazole-4-carboxamide from 5-amino-1-(5-phospho-D-ribosyl)imidazole-4-carboxylate
Step 1 of 2: Phosphoribosylaminoimidazole-succinocarboxamide synthase, gene purC (EcSMS35_2623), UniProt B1LNC6, EC 6.3.2.6
  5-amino-1-(5-phospho-D-ribosyl)imidazole-4-carboxylate + L-aspartate + ATP = (2S)-2-[5-amino-1-(5-phospho-beta-D-ribosyl)imidazole-4-carboxamido]succinate + ADP + phosphate + 2 H(+) [RHEA:22628]
  Evidence for the pathway: by sequence model

Sub-pathway: 5-formamido-1-(5-phospho-D-ribosyl)imidazole-4-carboxamide from 5-amino-1-(5-phospho-D-ribosyl)imidazole-4-carboxamide (10-formyl THF route)
Step 1 of 1: Bifunctional purine biosynthesis protein PurH, gene purH (EcSMS35_4455), UniProt B1LPG6, EC 2.1.2.3, 3.5.4.10
  (6R)-10-formyltetrahydrofolate + 5-amino-1-(5-phospho-beta-D-ribosyl)imidazole-4-carboxamide = 5-formamido-1-(5-phospho-D-ribosyl)imidazole-4-carboxamide + (6S)-5,6,7,8-tetrahydrofolate [RHEA:22192]
  IMP + H2O = 5-formamido-1-(5-phospho-D-ribosyl)imidazole-4-carboxamide [RHEA:18445]
  Evidence for the pathway: by sequence model

Sub-pathway: IMP from 5-formamido-1-(5-phospho-D-ribosyl)imidazole-4-carboxamide
Step 1 of 1: Bifunctional purine biosynthesis protein PurH, gene purH (EcSMS35_4455), UniProt B1LPG6, EC 2.1.2.3, 3.5.4.10
  (6R)-10-formyltetrahydrofolate + 5-amino-1-(5-phospho-beta-D-ribosyl)imidazole-4-carboxamide = 5-formamido-1-(5-phospho-D-ribosyl)imidazole-4-carboxamide + (6S)-5,6,7,8-tetrahydrofolate [RHEA:22192]
  IMP + H2O = 5-formamido-1-(5-phospho-D-ribosyl)imidazole-4-carboxamide [RHEA:18445]
  Evidence for the pathway: by sequence model
